Cell differentiation - index
Bos taurus pathway, WikiPathways WP3202
This pathway was inferred from Homo sapiens pathway WP2029 with a 70.0% conversion rate.
Classified as: signaling pathway pertinent to development

Proteins and miRNAs associated with major cell type differentiation pathways.

How the pathway is wired:
- PSC leads to Ectoderm (inhibited by (bta-mir-302a (MIR302A), MIR302B, bta-mir-302c (MIR302C), bta-mir-302d, MIR302E), bta-mir-1-1, (bta-mir-133a-1, MIR133A1, bta-mir-133b (MIR133B)))
- PSC leads to mesoderm (promoted by bta-mir-1-1, (MIR133A1, bta-mir-133a-1, bta-mir-133b (MIR133B)))
- PSC leads to endoderm (inhibited by MIR109, (MIR24-1, MIR24-2), (bta-mir-133a-1, MIR133A1, bta-mir-133b (MIR133B)), bta-mir-1-1; promoted by bta-mir-122 (MIR122), bta-mir-192)
- Ectoderm leads to Keratinocytes (promoted by MIR203)
- Ectoderm leads to Nural Crest
- Ectoderm leads to Nural Stem Cell
- Nural Crest leads to smooth muscle
- mesoderm leads to Skeletal
- mesoderm leads to chondocyte
- mesoderm leads to Osteoblast (promoted by MIR296, MIR2861)
- mesoderm leads to Lymphoid
- Lymphoid leads to T-Cells (promoted by bta-mir-150)
- Myeloid leads to Monocytes (inhibited by MIR17, bta-mir-106a)
- Myeloid leads to Granulocytes (inhibited by bta-mir-223)
- Myeloid leads to Red Blood Cells (inhibited by bta-mir-150, MIR155, bta-mir-221 (MIR221), bta-mir-222 (MIR222); promoted by MIR451, (bta-mir-16a (MIR16A), bta-mir-16b))
- (bta-mir-302a (MIR302A), MIR302B, bta-mir-302c (MIR302C), bta-mir-302d, MIR302E) leads to (LEFTY1, LEFTY2)
- (LEFTY1, LEFTY2) leads to [TGF-beta]
- SRF inhibits (MIR133A1, bta-mir-133a-1, bta-mir-133b (MIR133B)); (MIR133A1, bta-mir-133a-1, bta-mir-133b (MIR133B)) inhibits SRF
- SRF inhibits bta-mir-1-1
- HDAC5 inhibits (MIR9-1, MIR9-2, bta-mir-9-1 (MIR9-1))
- (MIR9-1, MIR9-2, bta-mir-9-1 (MIR9-1)) inhibits (TLX1, TLX2, TLX3)
- (TLX1, TLX2, TLX3) inhibits (MIR9-1, MIR9-2, bta-mir-9-1 (MIR9-1))
- SRF RNA inhibits bta-mir-1-1
- SRF RNA inhibits (bta-mir-133a-1, MIR133A1, bta-mir-133b (MIR133B))
- bta-mir-1-1 -- MYOD1 RNA
- MYOD1 RNA -- (bta-mir-133a-1, MIR133A1, bta-mir-133b (MIR133B))
- ? is converted to STAT3 (inhibited by (MIR9-1, MIR9-2, bta-mir-9-1 (MIR9-1)), MIR124-1)
- (MEF2C RNA, MEF2B RNA, MEF2A RNA, MEF2D RNA) -- bta-mir-1-1
- (MEF2C RNA, MEF2B RNA, MEF2A RNA, MEF2D RNA) -- (bta-mir-133a-1, MIR133A1, bta-mir-133b (MIR133B))

Members (49): bta-mir-1-1, bta-mir-133a-1, MIR133B, SRF, bta-mir-3604-1, bta-mir-199a-1, MIR296, bta-mir-223, MIR128-1, MIR181A-1, MIR181A-2, MIR181B-1, MIR181B-2, bta-mir-181c, bta-mir-181d, MIR146A, MIR146B, MIR155, MIR24-1, MIR17, bta-mir-150, MIR20A, bta-mir-106a, MIR221, MIR222, MIR451, MIR16A, bta-mir-16b, MIR24-2, MIR122, bta-mir-192, MIR302A, MIR302B, MIR302C, bta-mir-302d, LEFTY1, LEFTY2, MIR9-1, MIR9-2, TLX1, TLX2, TLX3, HDAC5, STAT3, MEF2C, MEF2B, MEF2A, MEF2D, MYOD1

Linked pathways: TGF-beta; miRs in Muscle Cell Differentiation; SRF and miRs in Smooth Muscle Differentiation and Proliferation